Olfr1310 (MGI:MGI:3031144)
Organism: Mus musculus
Type: Gene Ontology causal activity model

Annotated activities:
- Or4f6 acts causally upstream of or within G protein-coupled receptor signaling pathway [sequence alignment: PMID 14611657]
- Or4f6 acts causally upstream of or within sensory perception of smell [sequence alignment: PMID 14611657]
- Or4f6 has olfactory receptor activity [sequence alignment: PMID 14611657]
Other statements:
- Or4f6 (located in membrane) [sequence alignment: PMID 14611657]